Organism: Arabidopsis thaliana
Source: PlantGSEA

Genes (32):
AGP5, AMY1, APX1, AT1G10340, AT1G51890, AT2G37130, AT2G45220, AT4G15680, AT4G16260, AT4G19420, AT5G01850, AT5G10740, ATBFRUCT1, BCB, BIK1, BIR1, CAD1, CAD5, CALS1, CAT3, CRK6, GLN1.3, GRXC2, GRXS13, GSR 1,
NAS3, NIT2, PRXCB, RLP23, RLP43, SUC1, UTR1

Set: KEMPEMA_SLWF-2-3-INSTAR-FEEDING_UP
Up-responsive to SLWF second- and third-instar feeding (Table 1 PubmedID:17189325)
Collection: Literature
